Network: Mutation-inactivated PDE11A/PDE8B to ACTH-cortisol signaling pathway
KEGG network element N00323, Homo sapiens
Type: Variant

Definition:
(PDE11A*,PDE8B*) // cAMP -> (PRKAR1A+PRKACA) -> (NR5A1,NR4A1,SP1,PBX1,CREB) => (STAR,CYP11B1) -> Cortisol

Steps:
Step 1: (PDE11A*,PDE8B*) has lost its interaction or reaction with cAMP (3', 5'-Cyclic AMP).
Step 2: cAMP activates (PRKAR1A+PRKACA).
Step 3: (PRKAR1A+PRKACA) activates (NR5A1,NR4A1,SP1,PBX1,CREB) (NR5A1, NR4A1, SP1, PBX1, CREB3, CREB1, ATF2, ATF6B, CREB3L4, ATF4, CREB3L2, CREB3L3, CREB3L1, CREB5).
Step 4: (NR5A1,NR4A1,SP1,PBX1,CREB) induces expression of (STAR,CYP11B1).
Step 5: (STAR,CYP11B1) leads to Cortisol.

Variants:
* 50940v1 (PDE11A*)  PDE11A
* 8622v1 (PDE8B*)  PDE8B mutation

Metabolites:
* 3',5'-Cyclic AMP (C00575)
* Cortisol (C00735)

Genes:
* PDE11A; phosphodiesterase 11A (GeneID 50940)
* PDE8B; phosphodiesterase 8B (GeneID 8622)
* PRKAR1A; protein kinase cAMP-dependent type I regulatory subunit alpha (GeneID 5573)
* PRKACA; protein kinase cAMP-activated catalytic subunit alpha (GeneID 5566)
* NR5A1; nuclear receptor subfamily 5 group A member 1 (GeneID 2516)
* NR4A1; nuclear receptor subfamily 4 group A member 1 (GeneID 3164)
* SP1; Sp1 transcription factor (GeneID 6667)
* PBX1; PBX homeobox 1 (GeneID 5087)
* CREB3; cAMP responsive element binding protein 3 (GeneID 10488)
* CREB1; cAMP responsive element binding protein 1 (GeneID 1385)
* ATF2; activating transcription factor 2 (GeneID 1386)
* ATF6B; activating transcription factor 6 beta (GeneID 1388)
* CREB3L4; cAMP responsive element binding protein 3 like 4 (GeneID 148327)
* ATF4; activating transcription factor 4 (GeneID 468)
* CREB3L2; cAMP responsive element binding protein 3 like 2 (GeneID 64764)
* CREB3L3; cAMP responsive element binding protein 3 like 3 (GeneID 84699)
* CREB3L1; cAMP responsive element binding protein 3 like 1 (GeneID 90993)
* CREB5; cAMP responsive element binding protein 5 (GeneID 9586)
* STAR; steroidogenic acute regulatory protein (GeneID 6770)
* CYP11B1; cytochrome P450 family 11 subfamily B member 1 (GeneID 1584)

Network maps:
* CRH-ACTH-cortisol signaling (nt06310)
* Cushing syndrome (nt06360)

Pathways:
* Cushing syndrome (hsa04934)

Diseases:
* Cushing syndrome (H01431)
* Pigmented micronodular adrenocortical disease (H00260)
* Bilateral macronodular adrenal hyperplasia (H02049)

References:
* Bonnet-Serrano F and Bertherat J. Genetics of tumors of the adrenal cortex. Endocr Relat Cancer 25:R131-R152 (2018) doi:10.1530/ERC-17-0361
* Lodish M and Stratakis CA. A genetic and molecular update on adrenocortical causes of Cushing syndrome. Nat Rev Endocrinol 12:255-62 (2016) doi:10.1038/nrendo.2016.24
* Lacroix A et al. Cushing's syndrome. Lancet 386:913-27 (2015) doi:10.1016/S0140-6736(14)61375-1
* Duan K et al. Clinicopathological correlates of adrenal Cushing's syndrome. J Clin Pathol 68:175-86 (2015) doi:10.1136/jclinpath-2014-202612
